Organism: Homo sapiens

Receptors in cell-cell communication lists:
1. ITGB3 (Integrin beta-3): listed by ConnectomeDB2025, EMBRACE (via LIANA), LIANA consensus, LRdb, NicheNet v1, NicheNet v2, OmniPath ligrecextra, Ramilowski 2015, connectomeDB2020, iTALK; plasma membrane ligand; literature supported; stimulation; PMID 10749942, 19549921
2. ITGA5 (Integrin alpha-5): listed by EMBRACE (via LIANA), LIANA consensus, LRdb, NicheNet v1, NicheNet v2, OmniPath ligrecextra, Ramilowski 2015, connectomeDB2020, iTALK; plasma membrane ligand; literature supported; stimulation; PMID 10749942
3. ITGA4 (Integrin alpha-4): listed by ConnectomeDB2025, LIANA consensus, connectomeDB2020; plasma membrane ligand; PMID 28913673
4. H3BM21: listed by OmniPath ligrecextra
5. ITGAV (Integrin alpha-V): listed by ConnectomeDB2025; PMID 10749942, 19549921

Ligand: ADAM23
Protein name: Disintegrin and metalloproteinase domain-containing protein 23